A KEGG BRITE hierarchy (part 11 of 34)

## 1. Oxidoreductase reactions
      R07776 Biochanin A + [Reduced NADPH---hemoprotein reductase] + Oxygen  Pratensein + [Oxidized NADPH---hemoprotein reductase] + H2O
    1.14.14.89
      R06560 Formononetin + [Reduced NADPH---hemoprotein reductase] + Oxygen  2'-Hydroxyformononetin + [Oxidized NADPH---hemoprotein reductase] + H2O
    1.14.14.90
      R07371 Isoflavone + [Reduced NADPH---hemoprotein reductase] + Oxygen  2'-Hydroxyisoflavone + [Oxidized NADPH---hemoprotein reductase] + H2O
      R06560 Formononetin + [Reduced NADPH---hemoprotein reductase] + Oxygen  2'-Hydroxyformononetin + [Oxidized NADPH---hemoprotein reductase] + H2O
      R06561 Biochanin A + [Reduced NADPH---hemoprotein reductase] + Oxygen  2'-Hydroxybiochanin A + [Oxidized NADPH---hemoprotein reductase] + H2O
      R06606 Daidzein + [Reduced NADPH---hemoprotein reductase] + Oxygen  2'-Hydroxydaidzein + [Oxidized NADPH---hemoprotein reductase] + H2O
      R06607 Genistein + [Reduced NADPH---hemoprotein reductase] + Oxygen  2'-Hydroxygenistein + [Oxidized NADPH---hemoprotein reductase] + H2O
      R07746 Pseudobaptigenin + [Reduced NADPH---hemoprotein reductase] + Oxygen  2',7-Dihydroxy-4',5'-methylenedioxyisoflavone + [Oxidized NADPH---hemoprotein reductase] + H2O
    1.14.14.91
      R02253 trans-Cinnamate + [Reduced NADPH---hemoprotein reductase] + Oxygen  4-Coumarate + [Oxidized NADPH---hemoprotein reductase] + H2O
      R08815 Cinnamoyl-CoA + [Reduced NADPH---hemoprotein reductase] + Oxygen  p-Coumaroyl-CoA + [Oxidized NADPH---hemoprotein reductase] + H2O
    1.14.14.92
      R01295 Benzoate + [Reduced NADPH---hemoprotein reductase] + Oxygen  4-Hydroxybenzoate + [Oxidized NADPH---hemoprotein reductase] + H2O
    1.14.14.93
      R03452 3,9-Dihydroxypterocarpan + [Reduced NADPH---hemoprotein reductase] + Oxygen  3,6,9-Trihydroxypterocarpan + [Oxidized NADPH---hemoprotein reductase] + H2O
    1.14.14.94
      R03866 Leukotriene B4 + [Reduced NADPH---hemoprotein reductase] + Oxygen  20-OH-Leukotriene B4 + [Oxidized NADPH---hemoprotein reductase] + H2O
    1.14.14.95
      R09549 (+)-Germacrene A + [Reduced NADPH---hemoprotein reductase] + Oxygen  Germacra-1(10),4,11(13)-trien-12-ol + [Oxidized NADPH---hemoprotein reductase] + H2O
      R12128 (+)-Germacrene A + 3 [Reduced NADPH---hemoprotein reductase] + 3 Oxygen  Germacrene A acid + 3 [Oxidized NADPH---hemoprotein reductase] + 4 H2O
      R12129 Germacra-1(10),4,11(13)-trien-12-ol + [Reduced NADPH---hemoprotein reductase] + Oxygen  Germacra-1(10),4,11(13)-trien-12-al + [Oxidized NADPH---hemoprotein reductase] + 2 H2O
      R12130 Germacra-1(10),4,11(13)-trien-12-al + [Reduced NADPH---hemoprotein reductase] + Oxygen  Germacrene A acid + [Oxidized NADPH---hemoprotein reductase] + H2O
      R09548 Germacra-1(10),4,11(13)-trien-12-ol + 2 [Reduced NADPH---hemoprotein reductase] + 2 Oxygen  Germacrene A acid + 2 [Oxidized NADPH---hemoprotein reductase] + 3 H2O
    1.14.14.96
      R04342 p-Coumaroyl quinic acid + [Reduced NADPH---hemoprotein reductase] + Oxygen  Chlorogenate + [Oxidized NADPH---hemoprotein reductase] + H2O
      R06582 4-Coumaroylshikimate + [Reduced NADPH---hemoprotein reductase] + Oxygen  5-O-Caffeoylshikimic acid + [Oxidized NADPH---hemoprotein reductase] + H2O
    1.14.14.97
      R03842 (S)-cis-N-Methylcanadine + [Reduced NADPH---hemoprotein reductase] + Oxygen  Allocryptopine + [Oxidized NADPH---hemoprotein reductase] + H2O
      R04700 (S)-cis-N-Methylstylopine + [Reduced NADPH---hemoprotein reductase] + Oxygen  Protopine + [Oxidized NADPH---hemoprotein reductase] + H2O
    1.14.14.98
      R04699 Protopine + [Reduced NADPH---hemoprotein reductase] + Oxygen  6-Hydroxyprotopine + [Oxidized NADPH---hemoprotein reductase] + H2O
    1.14.14.99
      R02469 (S)-Limonene + [Reduced NADPH---hemoprotein reductase] + Oxygen  (-)-trans-Isopiperitenol + [Oxidized NADPH---hemoprotein reductase] + H2O
    1.14.14.100
      R04702 Dihydrosanguinarine + [Reduced NADPH---hemoprotein reductase] + Oxygen  10-Hydroxydihydrosanguinarine + [Oxidized NADPH---hemoprotein reductase] + H2O
    1.14.14.101
      R04708 Dihydrochelirubine + [Reduced NADPH---hemoprotein reductase] + Oxygen  12-Hydroxydihydrochelirubine + [Oxidized NADPH---hemoprotein reductase] + H2O
    1.14.14.102
      R05732 (S)-N-Methylcoclaurine + [Reduced NADPH---hemoprotein reductase] + Oxygen  3'-Hydroxy-N-methyl-(S)-coclaurine + [Oxidized NADPH---hemoprotein reductase] + H2O
    1.14.14.103
      R05855 Tabersonine + [Reduced NADPH---hemoprotein reductase] + Oxygen  16-Hydroxytabersonine + [Oxidized NADPH---hemoprotein reductase] + H2O
    1.14.14.104
      R05877 Vinorine + [Reduced NADPH---hemoprotein reductase] + Oxygen  Vomilenine + [Oxidized NADPH---hemoprotein reductase] + H2O
    1.14.14.105
      R06309 Taxa-4(20),11(12)-dien-5alpha-yl acetate + [Reduced NADPH---hemoprotein reductase] + Oxygen  Taxa-4(20),11(12)-dien-5alpha-acetoxy-10beta-ol + [Oxidized NADPH---hemoprotein reductase] + H2O
    1.14.14.106
      R06308 Taxa-4(20),11(12)-dien-5alpha-ol + [Reduced NADPH---hemoprotein reductase] + Oxygen  Taxa-4(20),11(12)-dien-5alpha,13alpha-diol + [Oxidized NADPH---hemoprotein reductase] + H2O
    1.14.14.107
      R06294 Kaur-16-en-18-oic acid + [Reduced NADPH---hemoprotein reductase] + Oxygen  ent-7alpha-Hydroxykaur-16-en-19-oic acid + [Oxidized NADPH---hemoprotein reductase] + H2O
      R06295 ent-7alpha-Hydroxykaur-16-en-19-oic acid + [Reduced NADPH---hemoprotein reductase] + Oxygen  Gibberellin A12 aldehyde + [Oxidized NADPH---hemoprotein reductase] + 2 H2O
      R06297 Gibberellin A12 aldehyde + [Reduced NADPH---hemoprotein reductase] + Oxygen  Gibberellin A12 + [Oxidized NADPH---hemoprotein reductase] + H2O
      R10067 Kaur-16-en-18-oic acid + 3 [Reduced NADPH---hemoprotein reductase] + 3 Oxygen  Gibberellin A12 + 3 [Oxidized NADPH---hemoprotein reductase] + 4 H2O
      R06296 ent-7alpha-Hydroxykaur-16-en-19-oic acid + [Reduced NADPH---hemoprotein reductase] + Oxygen  6beta,7beta-Dihydroxykaurenoic acid + [Oxidized NADPH---hemoprotein reductase] + H2O
    1.14.14.108
      R04102 (+)-Bornane-2,5-dione + Reduced FMN + Oxygen  5-Oxo-1,2-campholide + FMN + H2O
    1.14.14.109
      R07422 3-Hydroxyindolin-2-one + [Reduced NADPH---hemoprotein reductase] + Oxygen  HBOA + [Oxidized NADPH---hemoprotein reductase] + H2O
    1.14.14.110
      R07423 HBOA + [Reduced NADPH---hemoprotein reductase] + Oxygen  DIBOA + [Oxidized NADPH---hemoprotein reductase] + H2O
    1.14.14.111
      R09862 9beta-Pimara-7,15-diene + Oxygen + [Reduced NADPH---hemoprotein reductase]  9beta-Pimara-7,15-dien-19-ol + [Oxidized NADPH---hemoprotein reductase] + H2O
      R09863 9beta-Pimara-7,15-dien-19-ol + Oxygen + [Reduced NADPH---hemoprotein reductase]  9beta-Pimara-7,15-dien-19-al + [Oxidized NADPH---hemoprotein reductase] + 2 H2O
      R09864 9beta-Pimara-7,15-dien-19-al + Oxygen + [Reduced NADPH---hemoprotein reductase]  9beta-Pimara-7,15-dien-19-oate + [Oxidized NADPH---hemoprotein reductase] + H2O
      R09865 9beta-Pimara-7,15-diene + 3 Oxygen + 3 [Reduced NADPH---hemoprotein reductase]  9beta-Pimara-7,15-dien-19-oate + 3 [Oxidized NADPH---hemoprotein reductase] + 4 H2O
      R09921 Stemod-13(17)-ene + 3 Oxygen + 3 [Reduced NADPH---hemoprotein reductase]  syn-Stemoden-19-oate + 3 [Oxidized NADPH---hemoprotein reductase] + 4 H2O
    1.14.14.112
      R09866 ent-Cassa-12,15-diene + Oxygen + [Reduced NADPH---hemoprotein reductase]  ent-11beta-Hydroxycassa-12,15-diene + [Oxidized NADPH---hemoprotein reductase] + H2O
    1.14.14.113
      R09934 Humulene + Oxygen + [Reduced NADPH---hemoprotein reductase]  10-Hydroxy-alpha-humulene + [Oxidized NADPH---hemoprotein reductase] + H2O
    1.14.14.114
      R10023 Amorpha-4,11-diene + Oxygen + [Reduced NADPH---hemoprotein reductase]  Artemisinic alcohol + [Oxidized NADPH---hemoprotein reductase] + H2O
      R10024 Artemisinic alcohol + Oxygen + [Reduced NADPH---hemoprotein reductase]  Artemisinic aldehyde + [Oxidized NADPH---hemoprotein reductase] + 2 H2O
      R10025 Artemisinic aldehyde + Oxygen + [Reduced NADPH---hemoprotein reductase]  Artemisinate + [Oxidized NADPH---hemoprotein reductase] + H2O
      R10026 Amorpha-4,11-diene + 3 Oxygen + 3 [Reduced NADPH---hemoprotein reductase]  Artemisinate + 3 [Oxidized NADPH---hemoprotein reductase] + 4 H2O
    1.14.14.115
      R10313 11-Oxo-beta-amyrin + Oxygen + [Reduced NADPH---hemoprotein reductase]  30-Hydroxy-11-oxo-beta-amyrin + [Oxidized NADPH---hemoprotein reductase] + H2O
      R10314 30-Hydroxy-11-oxo-beta-amyrin + Oxygen + [Reduced NADPH---hemoprotein reductase]  Glycyrrhetaldehyde + [Oxidized NADPH---hemoprotein reductase] + 2 H2O
      R10315 Glycyrrhetaldehyde + Oxygen + [Reduced NADPH---hemoprotein reductase]  Glycyrrhetinate + [Oxidized NADPH---hemoprotein reductase] + H2O
      R10316 11-Oxo-beta-amyrin + 3 Oxygen + 3 [Reduced NADPH---hemoprotein reductase]  Glycyrrhetinate + 3 [Oxidized NADPH---hemoprotein reductase] + 4 H2O
    1.14.14.116
      R10317 (1'S)-Averantin + [Reduced NADPH---hemoprotein reductase] + Oxygen  (1'S,5'S)-5'-Hydroxyaverantin + [Oxidized NADPH---hemoprotein reductase] + H2O
      R10318 (1'S)-Averantin + [Reduced NADPH---hemoprotein reductase] + Oxygen  (1'S,5'R)-5'-Hydroxyaverantin + [Oxidized NADPH---hemoprotein reductase] + H2O
    1.14.14.117
      R10319 O-Methylsterigmatocystin + 2 [Reduced NADPH---hemoprotein reductase] + 2 Oxygen  Aflatoxin B1 + 2 [Oxidized NADPH---hemoprotein reductase] + H2O + Methanol + CO2
      R10320 Dihydro-O-methylsterigmatocystin + 2 [Reduced NADPH---hemoprotein reductase] + 2 Oxygen  Aflatoxin B2 + 2 [Oxidized NADPH---hemoprotein reductase] + H2O + Methanol + CO2
    1.14.14.118
      R10321 Tryprostatin B + [Reduced NADPH---hemoprotein reductase] + Oxygen  6-Hydroxytryprostatin B + [Oxidized NADPH---hemoprotein reductase] + H2O
    1.14.14.119
      R10414 Fumitremorgin C + 2 [Reduced NADPH---hemoprotein reductase] + 2 Oxygen  12alpha,13alpha-Dihydroxyfumitremorgin C + 2 [Oxidized NADPH---hemoprotein reductase] + 2 H2O
    1.14.14.120
      R10540 Dammarenediol-II + [Reduced NADPH---hemoprotein reductase] + Oxygen  Protopanaxadiol + [Oxidized NADPH---hemoprotein reductase] + H2O
    1.14.14.121
      R10591 Protopanaxadiol + [Reduced NADPH---hemoprotein reductase] + Oxygen  Protopanaxatriol + [Oxidized NADPH---hemoprotein reductase] + H2O
    1.14.14.122
      R11657 ent-Sandaracopimaradien-3beta-ol + [Reduced NADPH---hemoprotein reductase] + Oxygen  Oryzalexin E + [Oxidized NADPH---hemoprotein reductase] + H2O
    1.14.14.123
      R11658 ent-Sandaracopimaradien-3beta-ol + [Reduced NADPH---hemoprotein reductase] + Oxygen  Oryzalexin D + [Oxidized NADPH---hemoprotein reductase] + H2O
    1.14.14.124
      R10791 Dihydromonacolin L acid + Oxygen + [Reduced NADPH---hemoprotein reductase]  3alpha-Hydroxy-3,5-dihydromonacolin L acid + [Oxidized NADPH---hemoprotein reductase] + H2O
      R10792 3alpha-Hydroxy-3,5-dihydromonacolin L acid  Monacolin L acid + H2O
      R10793 Dihydromonacolin L acid + Oxygen + [Reduced NADPH---hemoprotein reductase]  Monacolin L acid + [Oxidized NADPH---hemoprotein reductase] + 2 H2O
    1.14.14.125
      R10794 Monacolin L acid + Oxygen + [Reduced NADPH---hemoprotein reductase]  Monacolin J acid + [Oxidized NADPH---hemoprotein reductase] + H2O
    1.14.14.126
      R10921 beta-Amyrin + Oxygen + [Reduced NADPH---hemoprotein reductase]  Erythrodiol + [Oxidized NADPH---hemoprotein reductase] + H2O
      R10922 Erythrodiol + Oxygen + [Reduced NADPH---hemoprotein reductase]  Oleanolic aldehyde + [Oxidized NADPH---hemoprotein reductase] + 2 H2O
      R10923 Oleanolic aldehyde + Oxygen + [Reduced NADPH---hemoprotein reductase]  Oleanolic acid + [Oxidized NADPH---hemoprotein reductase] + H2O
      R10924 beta-Amyrin + 3 Oxygen + 3 [Reduced NADPH---hemoprotein reductase]  Oleanolic acid + 3 [Oxidized NADPH---hemoprotein reductase] + 4 H2O
    1.14.14.127
      R08148 Methyl farnesoate + [Reduced NADPH---hemoprotein reductase] + Oxygen  Juvenile hormone III + [Oxidized NADPH---hemoprotein reductase] + H2O
    1.14.14.128
      R10925 Farnesoic acid + [Reduced NADPH---hemoprotein reductase] + Oxygen  Juvenile hormone III acid + [Oxidized NADPH---hemoprotein reductase] + H2O
    1.14.14.129
      R10999 Oleoyl-CoA + [Reduced NADPH---hemoprotein reductase] + Oxygen  18-Hydroxyoleoyl-CoA + [Oxidized NADPH---hemoprotein reductase] + H2O
      R11000 Linoleoyl-CoA + [Reduced NADPH---hemoprotein reductase] + Oxygen  18-Hydroxylinoleoyl-CoA + [Oxidized NADPH---hemoprotein reductase] + H2O
    1.14.14.130
      R11054 Dodecanoic acid + [Reduced NADPH---hemoprotein reductase] + Oxygen  7-Hydroxydodecanoate + [Oxidized NADPH---hemoprotein reductase] + H2O
    1.14.14.131
      R11211 Bursehernin + [Reduced NADPH---hemoprotein reductase] + Oxygen  (-)-5'-Demethylyatein + [Oxidized NADPH---hemoprotein reductase] + H2O
    1.14.14.132
      R11212 4'-Demethyldeoxypodophyllotoxin + [Reduced NADPH---hemoprotein reductase] + Oxygen  4'-Demethylepipodophyllotoxin + [Oxidized NADPH---hemoprotein reductase] + H2O
    1.14.14.133
      R08784 1,8-Cineole + Reduced flavodoxin + Oxygen  6-endo-Hydroxycineole + Oxidized flavodoxin + H2O
    1.14.14.134
      R09604 beta-Amyrin + [Reduced NADPH---hemoprotein reductase] + Oxygen  24-Hydroxy-beta-amyrin + [Oxidized NADPH---hemoprotein reductase] + H2O
      R09605 Sophoradiol + [Reduced NADPH---hemoprotein reductase] + Oxygen  Soyasapogenol B + [Oxidized NADPH---hemoprotein reductase] + H2O
    1.14.14.135
      R07195 Glyceocarpin + [Reduced NADPH---hemoprotein reductase] + Oxygen  (-)-Glyceollin II + [Oxidized NADPH---hemoprotein reductase] + 2 H2O
      R07196 Glyceocarpin + [Reduced NADPH---hemoprotein reductase] + Oxygen  Glyceollin III + [Oxidized NADPH---hemoprotein reductase] + 2 H2O
      R07197 4-Glyceollidin + [Reduced NADPH---hemoprotein reductase] + Oxygen  (-)-Glyceollin I + [Oxidized NADPH---hemoprotein reductase] + 2 H2O
      R07356 Glyceocarpin + [Reduced NADPH---hemoprotein reductase] + Oxygen  Glyceollin + [Oxidized NADPH---hemoprotein reductase] + 2 H2O
      R07357 4-Glyceollidin + [Reduced NADPH---hemoprotein reductase] + Oxygen  Glyceollin + [Oxidized NADPH---hemoprotein reductase] + 2 H2O
    1.14.14.136
      R05828 10-Deoxysarpagine + [Reduced NADPH---hemoprotein reductase] + Oxygen  Sarpagine + [Oxidized NADPH---hemoprotein reductase] + H2O
    1.14.14.137
      R07202 Abscisate + [Reduced NADPH---hemoprotein reductase] + Oxygen  8'-Hydroxyabscisate + [Oxidized NADPH---hemoprotein reductase] + H2O
    1.14.14.138
      R07203 Lithocholic acid + [Reduced NADPH---hemoprotein reductase] + Oxygen  Murideoxycholate + [Oxidized NADPH---hemoprotein reductase] + H2O
    1.14.14.139
      R04826 7alpha-Hydroxycholest-4-en-3-one + [Reduced NADPH---hemoprotein reductase] + Oxygen  4-Cholesten-7alpha,12alpha-diol-3-one + [Oxidized NADPH---hemoprotein reductase] + H2O
      R07204 3alpha,7alpha-Dihydroxy-5beta-cholestane + [Reduced NADPH---hemoprotein reductase] + Oxygen  3alpha,7alpha,12alpha-Trihydroxy-5beta-cholestane + [Oxidized NADPH---hemoprotein reductase] + H2O
      R12550 Chenodeoxycholate + [Reduced NADPH---hemoprotein reductase] + Oxygen  Cholic acid + [Oxidized NADPH---hemoprotein reductase] + H2O
    1.14.14.141
      R08207 Marmesin + [Reduced NADPH---hemoprotein reductase] + Oxygen  Psoralen + [Oxidized NADPH---hemoprotein reductase] + Acetone + 2 H2O
    1.14.14.142
      R08922 Sophoraflavanone B + [Reduced NADPH---hemoprotein reductase] + Oxygen  Leachianone G + [Oxidized NADPH---hemoprotein reductase] + H2O
    1.14.14.143
      R08923 Pulegone + [Reduced NADPH---hemoprotein reductase] + Oxygen  (+)-Menthofuran + [Oxidized NADPH---hemoprotein reductase] + 2 H2O
    1.14.14.144
      R06351 (-)-Abietadiene + [Reduced NADPH---hemoprotein reductase] + Oxygen  Abietinol + [Oxidized NADPH---hemoprotein reductase] + H2O
    1.14.14.145
      R10077 Abietinol + [Reduced NADPH---hemoprotein reductase] + Oxygen  Abieta-7,13-dien-18,18-diol + [Oxidized NADPH---hemoprotein reductase] + H2O
      R10078 Abieta-7,13-dien-18,18-diol  Abietal + H2O
      R12122 Abietinol + 2 [Reduced NADPH---hemoprotein reductase] + 2 Oxygen  Abietate + 2 [Oxidized NADPH---hemoprotein reductase] + 3 H2O
      R12123 Abietal + [Reduced NADPH---hemoprotein reductase] + Oxygen  Abietate + [Oxidized NADPH---hemoprotein reductase] + H2O
      R06354 Abietinol + [Reduced NADPH---hemoprotein reductase] + Oxygen  Abietal + [Oxidized NADPH---hemoprotein reductase] + 2 H2O
    1.14.14.146
      R09122 Geranylgeraniol + [Reduced NADPH---hemoprotein reductase] + Oxygen  Plaunotol + [Oxidized NADPH---hemoprotein reductase] + H2O
    1.14.14.147
      R07791 22alpha-Hydroxy-5alpha-campestan-3-one + [Reduced NADPH---hemoprotein reductase] + Oxygen  3-Dehydro-6-deoxoteasterone + [Oxidized NADPH---hemoprotein reductase] + H2O
      R07792 3-epi-6-Deoxocathasterone + [Reduced NADPH---hemoprotein reductase] + Oxygen  6-Deoxotyphasterol + [Oxidized NADPH---hemoprotein reductase] + H2O
      R07786 22alpha-Hydroxy-campesterol + [Reduced NADPH---hemoprotein reductase] + Oxygen  (22R,23R)-22,23-Dihydroxycampesterol + [Oxidized NADPH---hemoprotein reductase] + H2O
      R07787 (22S)-22-Hydroxycampest-4-en-3-one + [Reduced NADPH---hemoprotein reductase] + Oxygen  (22R,23R)-22,23-Dihydroxy-campest-4-en-3-one + [Oxidized NADPH---hemoprotein reductase] + H2O
    1.14.14.148
      R09002 (+)-Columbianetin + [Reduced NADPH---hemoprotein reductase] + Oxygen  Angelicin + [Oxidized NADPH---hemoprotein reductase] + Acetone + 2 H2O
    1.14.14.149
      R09573 5-Epiaristolochene + 2 [Reduced NADPH---hemoprotein reductase] + 2 Oxygen  Capsidiol + 2 [Oxidized NADPH---hemoprotein reductase] + 2 H2O
    1.14.14.150
      R09575 Germacrene A acid + [Reduced NADPH---hemoprotein reductase] + Oxygen  Costunolide + [Oxidized NADPH---hemoprotein reductase] + 2 H2O
      R12131 Germacrene A acid + [Reduced NADPH---hemoprotein reductase] + Oxygen  6alpha-Hydroxygermacra-1(10),4,11(13)-trien-12-oate + [Oxidized NADPH---hemoprotein reductase] + H2O
      R12132 6alpha-Hydroxygermacra-1(10),4,11(13)-trien-12-oate  Costunolide + H2O
    1.14.14.151
      R09576 Vetispiradiene + [Reduced NADPH---hemoprotein reductase] + Oxygen  Solavetivol + [Oxidized NADPH---hemoprotein reductase] + H2O
      R09577 Solavetivol + [Reduced NADPH---hemoprotein reductase] + Oxygen  Solavetivone + [Oxidized NADPH---hemoprotein reductase] + 2 H2O
      R10073 Vetispiradiene + 2 [Reduced NADPH---hemoprotein reductase] + 2 Oxygen  Solavetivone + 2 [Oxidized NADPH---hemoprotein reductase] + 3 H2O
    1.14.14.152
      R09815 beta-Amyrin + [Reduced NADPH---hemoprotein reductase] + Oxygen  11alpha-Hydroxy-beta-amyrin + H2O + [Oxidized NADPH---hemoprotein reductase]
      R09816 11alpha-Hydroxy-beta-amyrin + [Reduced NADPH---hemoprotein reductase] + Oxygen  11-Oxo-beta-amyrin + 2 H2O + [Oxidized NADPH---hemoprotein reductase]
      R09817 beta-Amyrin + 2 [Reduced NADPH---hemoprotein reductase] + 2 Oxygen  11-Oxo-beta-amyrin + 3 H2O + 2 [Oxidized NADPH---hemoprotein reductase]
    1.14.14.153
      R07403 Indole + [Reduced NADPH---hemoprotein reductase] + Oxygen  Indolin-2-one + [Oxidized NADPH---hemoprotein reductase] + H2O
    1.14.14.154
      R12118 14alpha-Methylsteroid + 3 [Reduced NADPH---hemoprotein reductase] + 3 Oxygen  Delta14-Steroid + Formate + 3 [Oxidized NADPH---hemoprotein reductase] + 4 H2O
      R12119 14alpha-Methylsteroid + [Reduced NADPH---hemoprotein reductase] + Oxygen  14alpha-Hydroxymethylsteroid + [Oxidized NADPH---hemoprotein reductase] + H2O
      R12120 14alpha-Hydroxymethylsteroid + [Reduced NADPH---hemoprotein reductase] + Oxygen  14alpha-Formylsteroid + [Oxidized NADPH---hemoprotein reductase] + 2 H2O
      R12121 14alpha-Formylsteroid + [Reduced NADPH---hemoprotein reductase] + Oxygen  Delta14-Steroid + Formate + [Oxidized NADPH---hemoprotein reductase] + H2O
      R05640 Lanosterol + 3 [Reduced NADPH---hemoprotein reductase] + 3 Oxygen  4,4-Dimethyl-5alpha-cholesta-8,14,24-trien-3beta-ol + Formate + 3 [Oxidized NADPH---hemoprotein reductase] + 4 H2O
      R05731 Obtusifoliol + 3 [Reduced NADPH---hemoprotein reductase] + 3 Oxygen  4alpha-Methyl-5alpha-ergosta-8,14,24(28)-trien-3beta-ol + Formate + 3 [Oxidized NADPH---hemoprotein reductase] + 4 H2O
    1.14.14.155
      R12149 (-)-Bornane-2,5-dione + Reduced FMN + Oxygen  (-)-5-Oxo-1,2-campholide + FMN + H2O
    1.14.14.156
      R08160 L-Tryptophan + 2 [Reduced NADPH---hemoprotein reductase] + 2 Oxygen  Indole-3-acetaldehyde oxime + 2 [Oxidized NADPH---hemoprotein reductase] + CO2 + 3 H2O
      R09583 L-Tryptophan + [Reduced NADPH---hemoprotein reductase] + Oxygen  N-Hydroxy-L-tryptophan + [Oxidized NADPH---hemoprotein reductase] + H2O
      R09584 N-Hydroxy-L-tryptophan + [Reduced NADPH---hemoprotein reductase] + Oxygen  N,N-Dihydroxy-L-tryptophan + [Oxidized NADPH---hemoprotein reductase] + H2O
      R09585 N,N-Dihydroxy-L-tryptophan  Indole-3-acetaldehyde oxime + CO2 + H2O
    1.14.14.157
      R07421 Indolin-2-one + [Reduced NADPH---hemoprotein reductase] + Oxygen  3-Hydroxyindolin-2-one + [Oxidized NADPH---hemoprotein reductase] + H2O
    1.14.14.158
      R07531 Zeinoxanthin + [Reduced NADPH---hemoprotein reductase] + Oxygen  Lutein + [Oxidized NADPH---hemoprotein reductase] + H2O
      R07850 alpha-Carotene + [Reduced NADPH---hemoprotein reductase] + Oxygen  alpha-Cryptoxanthin + [Oxidized NADPH---hemoprotein reductase] + H2O
    1.14.14.159
      R12224 Dolabradiene + Oxygen + [Reduced NADPH---hemoprotein reductase]  15,16-Epoxydolabrene + H2O + [Oxidized NADPH---hemoprotein reductase]
      R12225 15,16-Epoxydolabrene + Oxygen + [Reduced NADPH---hemoprotein reductase]  3beta-Hydroxy-15,16-epoxydolabrene + H2O + [Oxidized NADPH---hemoprotein reductase]
    1.14.14.160
      R12226 (S)-beta-Macrocarpene + 3 Oxygen + 3 [Reduced NADPH---hemoprotein reductase]  Zealexin A1 + 4 H2O + 3 [Oxidized NADPH---hemoprotein reductase]
      R12227 (S)-beta-Macrocarpene + Oxygen + [Reduced NADPH---hemoprotein reductase]  [(4S)-4-(5,5-Dimethylcyclohex-1-en-1-yl)-cyclohex-1-en-1-yl]methanol + H2O + [Oxidized NADPH---hemoprotein reductase]
      R12228 [(4S)-4-(5,5-Dimethylcyclohex-1-en-1-yl)-cyclohex-1-en-1-yl]methanol + Oxygen + [Reduced NADPH---hemoprotein reductase]  (4S)-4-(5,5-Dimethylcyclohex-1-en-1-yl)cyclohex-1-ene-1-carbaldehyde + 2 H2O + [Oxidized NADPH---hemoprotein reductase]
      R12229 (4S)-4-(5,5-Dimethylcyclohex-1-en-1-yl)cyclohex-1-ene-1-carbaldehyde + Oxygen + [Reduced NADPH---hemoprotein reductase]  Zealexin A1 + H2O + [Oxidized NADPH---hemoprotein reductase]
    1.14.14.161
      R12182 Iridotrial + [Reduced NADPH---hemoprotein reductase] + Oxygen  7-Deoxyloganetate + [Oxidized NADPH---hemoprotein reductase] + H2O
      R12230 cis-trans-Nepetalactol + 3 [Reduced NADPH---hemoprotein reductase] + 3 Oxygen  7-Deoxyloganetate + 3 [Oxidized NADPH---hemoprotein reductase] + 4 H2O
      R12231 cis-trans-Nepetalactol + [Reduced NADPH---hemoprotein reductase] + Oxygen  7-Deoxyloganetic alcohol + [Oxidized NADPH---hemoprotein reductase] + H2O
      R12253 7-Deoxyloganetic alcohol + [Reduced NADPH---hemoprotein reductase] + Oxygen  Iridotrial + [Oxidized NADPH---hemoprotein reductase] + 2 H2O
    1.14.14.162
      R12218 Flavanone + [Reduced NADPH---hemoprotein reductase] + Oxygen  2-Hydroxyflavanone + [Oxidized NADPH---hemoprotein reductase] + H2O
      R07198 Liquiritigenin + [Reduced NADPH---hemoprotein reductase] + Oxygen  Licodione + [Oxidized NADPH---hemoprotein reductase] + H2O
    1.14.14.163
      R11688 (S)-1-Hydroxy-cis-N-methylcanadine + [Reduced NADPH---hemoprotein reductase] + Oxygen  (13S,14R)-1,13-Dihydroxy-cis-N-methylcanadine + [Oxidized NADPH---hemoprotein reductase] + H2O
    1.14.14.164
      R12223 Fraxetin + [Reduced NADPH---hemoprotein reductase] + Oxygen  Sideretin + [Oxidized NADPH---hemoprotein reductase] + H2O
    1.14.14.165
      R12232 Indole-3-carbonyl nitrile + [Reduced NADPH---hemoprotein reductase] + Oxygen  4-Hydroxyindole-3-carbonyl nitrile + [Oxidized NADPH---hemoprotein reductase] + H2O
      R12858 Xanthotoxin + [Reduced NADPH---hemoprotein reductase] + Oxygen  5-Hydroxyxanthotoxin + [Oxidized NADPH---hemoprotein reductase] + H2O
    1.14.14.166
      R11687 (S)-cis-N-Methylcanadine + [Reduced NADPH---hemoprotein reductase] + Oxygen  (S)-1-Hydroxy-cis-N-methylcanadine + [Oxidized NADPH---hemoprotein reductase] + H2O
    1.14.14.167
      R11690 (13S,14R)-13-O-Acetyl-1-hydroxy-cis-N-methylcanadine + [Reduced NADPH---hemoprotein reductase] + Oxygen  (13S,14R)-13-O-Acetyl-1,8-dihydroxy-cis-N-methylcanadine + [Oxidized NADPH---hemoprotein reductase] + H2O
    1.14.14.168
      R12266 Germacrene A acid + [Reduced NADPH---hemoprotein reductase] + Oxygen  8beta-Hydroxygermacrene A acid + [Oxidized NADPH---hemoprotein reductase] + H2O
    1.14.14.169
      R12267 8beta-Hydroxygermacrene A acid + [Reduced NADPH---hemoprotein reductase] + Oxygen  6alpha,8beta-Dihydroxygermacra-1(10),4,11(13)-trien-12-oate + [Oxidized NADPH---hemoprotein reductase] + H2O
      R12268 6alpha,8beta-Dihydroxygermacra-1(10),4,11(13)-trien-12-oate  Eupatolide + H2O
      R12270 8beta-Hydroxygermacrene A acid + [Reduced NADPH---hemoprotein reductase] + Oxygen  Eupatolide + [Oxidized NADPH---hemoprotein reductase] + 2 H2O
    1.14.14.170
      R12273 Germacrene A acid + [Reduced NADPH---hemoprotein reductase] + Oxygen  8alpha-Hydroxygermacra-1(10),4,11(13)-trien-12-oate + [Oxidized NADPH---hemoprotein reductase] + H2O
      R12274 8alpha-Hydroxygermacra-1(10),4,11(13)-trien-12-oate  8-epi-Inunolide + H2O
      R12275 Germacrene A acid + [Reduced NADPH---hemoprotein reductase] + Oxygen  8-epi-Inunolide + [Oxidized NADPH---hemoprotein reductase] + 2 H2O
    1.14.14.171
      R12367 beta-Amyrin + [Reduced NADPH---hemoprotein reductase] + Oxygen  16alpha-Hydroxy-beta-amyrin + [Oxidized NADPH---hemoprotein reductase] + H2O
    1.14.14.172
      R12617 3,5,6-Trichloropyridin-2-ol + FADH2 + Oxygen  3,6-Dichloropyridine-2,5-dione + Cl- + FAD + H2O
      R12618 3,6-Dichloropyridine-2,5-diol + FADH2 + Oxygen  6-Chloro-3-hydroxypyridine-2,5-dione + Cl- + FAD + H2O
      R12619 6-Chloropyridine-2,3,5-triol + FADH2 + Oxygen  3,6-Dihydroxypyridine-2,5-dione + Cl- + FAD + H2O
    1.14.14.173
      R05449 2,4,6-Trichlorophenol + FADH2 + Oxygen  2,6-Dichloro-p-benzoquinone + FAD + H2O + Cl-
      R13142 2,6-Dichloro-p-benzoquinone + H2O  2-Chloro-6-hydroxy-1,4-benzoquinone + Cl-
      R13143 2,4,6-Trichlorophenol + FADH2 + Oxygen  2-Chloro-6-hydroxy-1,4-benzoquinone + 2 Cl- + FAD
    1.14.14.174
      R09042 Geranylhydroquinone + [Reduced NADPH---hemoprotein reductase] + Oxygen  3''-Hydroxy-geranylhydroquinone + [Oxidized NADPH---hemoprotein reductase] + H2O
    1.14.14.175
      R12652 Abieta-8,11,13-triene + [Reduced NADPH---hemoprotein reductase] + Oxygen  Ferruginol + [Oxidized NADPH---hemoprotein reductase] + H2O
    1.14.14.176
      R06306 Taxa-4(5),11(12)-diene + [Reduced NADPH---hemoprotein reductase] + Oxygen  Taxa-4(20),11(12)-dien-5alpha-ol + [Oxidized NADPH---hemoprotein reductase] + H2O
    1.14.14.177
      R12714 Ultra-long-chain fatty acid + [Reduced NADPH---hemoprotein reductase] + Oxygen  Ultra-long-chain omega-hydroxy fatty acid + [Oxidized NADPH---hemoprotein reductase] + H2O
      R01348 Fatty acid + Oxygen + [Reduced NADPH---hemoprotein reductase]  omega-Hydroxy fatty acid + [Oxidized NADPH---hemoprotein reductase] + H2O
    1.14.14.178
      R07445 Campesterol + Oxygen + [Reduced NADPH---hemoprotein reductase]  22alpha-Hydroxy-campesterol + [Oxidized NADPH---hemoprotein reductase] + H2O
      R07452 Campest-4-en-3-one + Oxygen + [Reduced NADPH---hemoprotein reductase]  (22S)-22-Hydroxycampest-4-en-3-one + [Oxidized NADPH---hemoprotein reductase] + H2O
      R07453 5alpha-Campestan-3-one + Oxygen + [Reduced NADPH---hemoprotein reductase]  22alpha-Hydroxy-5alpha-campestan-3-one + [Oxidized NADPH---hemoprotein reductase] + H2O
      R07454 Campestanol + Oxygen + [Reduced NADPH---hemoprotein reductase]  6-Deoxocathasterone + [Oxidized NADPH---hemoprotein reductase] + H2O
    1.14.14.179
      R07450 6-Deoxocastasterone + Oxygen + [Reduced NADPH---hemoprotein reductase]  6alpha-Hydroxycastasterone + H2O + [Oxidized NADPH---hemoprotein reductase]
      R07451 6alpha-Hydroxycastasterone + Oxygen + [Reduced NADPH---hemoprotein reductase]  Castasterone + 2 H2O + [Oxidized NADPH---hemoprotein reductase]
      R10669 6-Deoxocastasterone + 2 Oxygen + 2 [Reduced NADPH---hemoprotein reductase]  Castasterone + 3 H2O + 2 [Oxidized NADPH---hemoprotein reductase]
      R07455 6-Deoxoteasterone + 2 Oxygen + 2 [Reduced NADPH---hemoprotein reductase]  Teasterone + 3 H2O + 2 [Oxidized NADPH---hemoprotein reductase]
      R07457 3-Dehydro-6-deoxoteasterone + 2 Oxygen + 2 [Reduced NADPH---hemoprotein reductase]  3-Dehydroteasterone + 3 H2O + 2 [Oxidized NADPH---hemoprotein reductase]
      R07458 6-Deoxotyphasterol + 2 Oxygen + 2 [Reduced NADPH---hemoprotein reductase]  Typhasterol + 3 H2O + 2 [Oxidized NADPH---hemoprotein reductase]
    1.14.14.180
      R07471 Castasterone + [Reduced NADPH---hemoprotein reductase] + Oxygen  Brassinolide + [Oxidized NADPH---hemoprotein reductase] + 2 H2O
      R08840 Teasterone + [Reduced NADPH---hemoprotein reductase] + Oxygen  7-Oxateasterone + [Oxidized NADPH---hemoprotein reductase] + 2 H2O
      R08841 Typhasterol + [Reduced NADPH---hemoprotein reductase] + Oxygen  7-Oxatyphasterol + [Oxidized NADPH---hemoprotein reductase] + 2 H2O
    1.14.14.181
      R13017 Sulfoquinovose + Reduced FMN + Oxygen  6-Dehydro-D-glucose + FMN + Sulfite + H2O
      R13569 6-Sulfo-alpha-D-quinovose + Reduced FMN + Oxygen  6-Dehydro-D-glucose + FMN + Sulfite + H2O
      R13570 6-Sulfo-beta-D-quinovose + Reduced FMN + Oxygen  6-Dehydro-D-glucose + FMN + Sulfite + H2O
    1.14.14.182
      R09868 Taxusin + [Reduced NADPH---hemoprotein reductase] + Oxygen  7beta-Hydroxytaxusin + [Oxidized NADPH---hemoprotein reductase] + H2O
      R13018 2alpha-Hydroxytaxusin + [Reduced NADPH---hemoprotein reductase] + Oxygen  2alpha,7beta-Dihydroxytaxusin + [Oxidized NADPH---hemoprotein reductase] + H2O
    1.14.14.183
      R13019 Taxusin + [Reduced NADPH---hemoprotein reductase] + Oxygen  2alpha-Hydroxytaxusin + [Oxidized NADPH---hemoprotein reductase] + H2O
      R13020 7beta-Hydroxytaxusin + [Reduced NADPH---hemoprotein reductase] + Oxygen  2alpha,7beta-Dihydroxytaxusin + [Oxidized NADPH---hemoprotein reductase] + H2O
    1.14.14.184
      R13117 (+)-exo-beta-Bergamotene + 2 [Reduced NADPH---hemoprotein reductase] + 3 Oxygen  5-Dehydro-6-demethoxyfumagillol + 2 [Oxidized NADPH---hemoprotein reductase] + 3 H2O
      R13118 (+)-exo-beta-Bergamotene + [Reduced NADPH---hemoprotein reductase] + Oxygen  (5R)-Hydroxy-(+)-exo-beta-bergamotene + [Oxidized NADPH---hemoprotein reductase] + H2O
      R13119 (5R)-Hydroxy-(+)-exo-beta-bergamotene + Oxygen  (3S)-3-[2-Methyl-3-(3-methylbut-2-en-1-yl)oxiran-2-yl]-4-methylidenecyclohexan-1-one + H2O
      R13120 (3S)-3-[2-Methyl-3-(3-methylbut-2-en-1-yl)oxiran-2-yl]-4-methylidenecyclohexan-1-one + [Reduced NADPH---hemoprotein reductase] + Oxygen  5-Dehydro-6-demethoxyfumagillol + [Oxidized NADPH---hemoprotein reductase] + H2O
    1.14.14.185
      R13290 5,20-Epoxytax-11-en-4alpha-ol + [Reduced NADPH---hemoprotein reductase] + Oxygen  5,20-Epoxytax-11-ene-4alpha,9alpha-diol + [Oxidized NADPH---hemoprotein reductase] + H2O
      R13550 5,20-Epoxytaxa-11-en-4alpha-yl acetate + [Reduced NADPH---hemoprotein reductase] + Oxygen  5,20-Epoxy-9alpha-hydroxytaxa-11-en-4alpha-yl acetate + [Oxidized NADPH---hemoprotein reductase] + H2O
    1.14.14.186
      R12659 Tryptamine + [Reduced NADPH---hemoprotein reductase] + Oxygen  Serotonin + [Oxidized NADPH---hemoprotein reductase] + H2O
    1.14.14.187
      R13378 (19E)-Geissoschizine + [Reduced NADPH---hemoprotein reductase] + Oxygen  Rhazimal + [Oxidized NADPH---hemoprotein reductase] + 2 H2O
    1.14.14.188
      R13332 Norfluorocurarine + [Reduced NADPH---hemoprotein reductase] + Oxygen  18-Hydroxynorfluorocurarine + [Oxidized NADPH---hemoprotein reductase] + H2O
    1.14.14.189
      R13338 Strychnine + [Reduced NADPH---hemoprotein reductase] + Oxygen  10-Hydroxystrychnine + [Oxidized NADPH---hemoprotein reductase] + H2O
    1.14.14.190
      R13340 beta-Colubrine + [Reduced NADPH---hemoprotein reductase] + Oxygen  11-Demethylbrucine + [Oxidized NADPH---hemoprotein reductase] + H2O
    1.14.14.191
      R13493 Taxa-4(20),11(12)-dien-5alpha-yl acetate + [Reduced NADPH---hemoprotein reductase] + Oxygen  5,20-Epoxytaxa-11-en-4alpha-yl acetate + [Oxidized NADPH---hemoprotein reductase] + H2O
    1.14.14.192
      R13494 10-Deacetyl-1-deoxybaccatin III + [Reduced NADPH---hemoprotein reductase] + Oxygen  10-Deacetylbaccatin III + [Oxidized NADPH---hemoprotein reductase] + H2O
    1.14.14.193
      R08173 3'-N-Debenzoyl-2'-deoxytaxol + [Reduced NADPH---hemoprotein reductase] + Oxygen  3'-N-Debenzoyltaxol + [Oxidized NADPH---hemoprotein reductase] + H2O
    1.14.14.194
      R13495 (S)-4-(1-Methylpyrrolidin-2-yl)-3-oxobutanoate + [Reduced NADPH---hemoprotein reductase] + Oxygen  Ecgonone + [Oxidized NADPH---hemoprotein reductase] + 2 H2O
      R13546 4-(1-Methyl-2-pyrrolidinyl)-3-oxobutanoate + [Reduced NADPH---hemoprotein reductase] + Oxygen  Ecgonone + [Oxidized NADPH---hemoprotein reductase] + 2 H2O
    1.14.14.195
      R12954 Littorine + [Reduced NADPH---hemoprotein reductase] + Oxygen  Hyoscyamine aldehyde + [Oxidized NADPH---hemoprotein reductase] + 2 H2O
      R13503 Littorine + [Reduced NADPH---hemoprotein reductase] + Oxygen  3-Hydroxylittorine + [Oxidized NADPH---hemoprotein reductase] + H2O
      R13504 3-Hydroxylittorine  Hyoscyamine aldehyde + H2O
    1.14.14.196
      R13613 Polyporic acid + [Reduced NADPH---hemoprotein reductase] + Oxygen  Ascocorynin + [Oxidized NADPH---hemoprotein reductase] + H2O
    1.14.14.197
      R02214 Progesterone + [Reduced NADPH---hemoprotein reductase] + Oxygen  11alpha-Hydroxyprogesterone + [Oxidized NADPH---hemoprotein reductase] + H2O
    1.14.14.-
      R02356 Estrone + H+ + Oxygen + NADPH  16alpha-Hydroxyestrone + NADP+ + H2O
      R03408 Dehydroepiandrosterone + H+ + Oxygen + NADPH  16alpha-Hydroxydehydroepiandrosterone + NADP+ + H2O
      R05446 2,5-Dichlorohydroquinone + FADH2 + Oxygen  5-Chloro-2-hydroxy-p-benzoquinone + FAD + H2O + Cl-
      R05447 2,4,5-Trichlorophenol + FADH2 + Oxygen  2,5-Dichloro-p-benzoquinone + FAD + H2O + Cl-
      R05849 Ajmalicine + [Reduced NADPH---hemoprotein reductase] + Oxygen  Serpentine + [Oxidized NADPH---hemoprotein reductase] + 2 H2O + 2 H+
      R07000 Naphthalene + NADPH + Oxygen + H+  (1R,2S)-Naphthalene 1,2-oxide + NADP+ + H2O
      R07001 Naphthalene + NADPH + Oxygen + H+  (1S,2R)-Naphthalene 1,2-oxide + NADP+ + H2O
      R07021 1-Nitronaphthalene + NADPH + Oxygen + H+  1-Nitronaphthalene-7,8-oxide + NADP+ + H2O
      R07022 1-Nitronaphthalene + NADPH + Oxygen + H+  1-Nitronaphthalene-5,6-oxide + NADP+ + H2O
      R07046 Arachidonate + [Reduced NADPH---hemoprotein reductase] + Oxygen  19(S)-HETE + [Oxidized NADPH---hemoprotein reductase] + H2O
      R07048 Arachidonate + Oxygen + NADPH + H+  14,15-EET + NADP+ + H2O

The hierarchy described above: Enzymatic Reactions
KEGG BRITE hierarchy br08201
